MNXR166040: 1-acylglycerol-3-phosphate O-acyltransferase

Reaction: a 1,2-diacyl-sn-glycero-3-phosphate + CoA = a 1-acyl-sn-glycero-3-phosphate + an acyl-CoA
Not balanced or not checked.
Compounds:
- a 1,2-diacyl-sn-glycero-3-phosphate (MNXM1364417; chebi:58608), C5H5O8P*2, charge -2, SMILES [*]C(=O)OC[C@H](COP(=O)([O-])[O-])OC([*])=O
- CoA (MNXM727276; chebi:57287), C21H32N7O16P3S, charge -4, SMILES CC(C)(COP(=O)([O-])OP(=O)([O-])OC[C@H]1O[C@@H](N2C=NC3=C2N=CN=C3N)[C@H](O)[C@@H]1OP(=O)([O-])[O-])[C@@H](O)C(=O)NCCC(=O)NCCS
- a 1-acyl-sn-glycero-3-phosphate (MNXM728506; chebi:57970), C4H6O7P*, charge -2, SMILES [*]C(=O)OC[C@@H](O)COP(=O)([O-])[O-]
- an acyl-CoA (MNXM729257; chebi:58342), C22H31N7O17P3S*, charge -4, SMILES [*]C(=O)SCCNC(=O)CCNC(=O)[C@H](O)C(C)(C)COP(=O)([O-])OP(=O)([O-])OC[C@H]1O[C@@H](N2C=NC3=C2N=CN=C3N)[C@H](O)[C@@H]1OP(=O)([O-])[O-]
EC numbers: 2.3.1.51 (1-acylglycerol-3-phosphate O-acyltransferase)

The same reaction in each source database:
- Rhea 19709: a 1-acyl-sn-glycero-3-phosphate + an acyl-CoA = a 1,2-diacyl-sn-glycero-3-phosphate + CoA
